Puerariae radix flavone induces apoptosis via FAS and TNFR1 death receptor pathway in T24 cells
Puerariae radix flavones induce apoptosis in bladder cancer T24 cells via the FAS/TNFR1 pathway: A potential therapeutic candidate. Jing Dong, et al. Biomed Rep. 2025 Nov;23(5). PMC12415510, F6

Mechanism of apoptosis. Apoptotic signaling primarily occurs via two pathways: the extrinsic death receptor pathway and the intrinsic mitochondrial pathway. In T24 cells, PRF induces apoptosis predominantly by activating FAS and TNFR1, thereby initiating the death receptor pathway. This ultimately leads to the activation of CASPASE3, resulting in characteristic biochemical and morphological changes characteristic of programmed cell death. Concurrently, NF-κB participates in the regulation of this apoptotic pathway. TNFR, tumor necrosis factor receptor; TRAF, TNFR-Associated Factor; TRADD, TNFR-associated death domain; RIP, receptor-interacting protein; IKK, IκB kinase; tBid, truncated Bid; PRF, Puerariae radix flavone

Possible Homo sapiens genes, matched automatically to the figure's text: TNF, TRAF2, FAS, TRADD, FADD, BID, BAX, BCL2
